Curated lipid reactions of one Bos taurus enzyme (SwissLipids):

1. 17alpha-hydroxyprogesterone + O2 + reduced-[NADPH--hemoprotein reductase] => oxidized-[NADPH--hemoprotein reductase] + H2O + H+ + 11-deoxycortisol (RHEA:50309)
2. reduced-[NADPH--hemoprotein reductase] + O2 + progesterone => oxidized-[NADPH--hemoprotein reductase] + H2O + H+ + 21-hydroxyprogesterone (RHEA:50305)

Together, these records describe CYP21 (Steroid 21-hydroxylase, P00191), Bos taurus.